Text mining of the figure suggests these Homo sapiens genes: ABCC2, R3HDM2, FMO5, MGST3, INMT, TES, HMGCS1, GSTA2, CROT, HSD17B6, FAAH, CYP17A1, GCLM, ACADM, HADH, NCF4, DDC, FABP4, ACOX1, CD74, CRYZ, ID2, GDA, PLVAP, HK2, PYGL, TYMP, SOD2, TMED3, ACMSD, TNFRSF9, NRG1, HRG, FGB, TDO2, HPX, GPT, RIPK3, PTPRD, C6, HP, BAX, C9, ORM1, ITIH4, C4BPA, C4B, CYGB, TMBIM6, PF4, STAT3, CLEC3B, LUM, BGN, C4A, ENPEP, CHST13, PLA2G2A, COL6A2, ALPL, ASNS, CAT, COL5A1, COL6A1

Caption: PPI network and molecular docking reveal THBS1 as a central regulator linking PDGF signaling and extracellular matrix remodeling in RILI. (A) PPI analysis and result visualization via CytoScape. DEPs are visualized using a PPI-based analysis, where node size indicates statistical significance (-log10 p value), color displays changes in expression (red: upregulation, and blue: downregulation), and edge thickness reflects the level of confidence in the interaction. Multiple functional clusters can be identified in the network, including lipid metabolism and metabolic pathways (purple region), hemostasis and platelet degranulation (blue region), as well as PDGF signaling and extracellular matrix organization (orange region). THBS1 is positioned as a core node connecting multiple important functional clusters, suggesting its key role in multi-pathway regulation; (B) Further extraction of proteins directly interacting with THBS1 and their related biological processes to form a functional sub-network centered on “extracellular matrix remodeling” and “PDGF signaling pathway”. THBS1 is enriched in the extracellular matrix regulatory pathway together with Col6a1 and Col6a2, suggesting its important function in tissue remodeling and inflammatory repair; (C) Identification of the closely related signaling molecules and their downstream targets by focusing on the key pathway “Signaling by PDGF”, such as Stat3 and Col6a2, to further validate the possible mechanism of THBS1 mediating tissue fibrosis and inflammation through regulating PDGF signaling; (D) The protein-protein docking results of PDGFA (green, PDB ID: 3MJK) with THBS1 (pink, PDB ID: 2ES3). There are several interactions between key residues in the binding interface, including ARG-28, ARG-128, SER-108, TYR-103, etc. The binding energy is as high as −39.5 kcal/mol, suggesting that the two factors may form a stable complex, providing potential theoretical support for further verification of their molecular interactions
Paper: THBS1 as a candidate biomarker and fibrotic mediator in radiation-induced liver injury: insights from TMT-labeled quantitative proteomics. Zixi Wang, et al. Front Pharmacol. 2025 Nov 21;16(NA). PMC12699269, F5
Pathway figure: PPI network and molecular docking reveal THBS1 as a central regulator linking PDGF signaling and extracellular matrix remodeling in RILI
